Pathway figure: chemomodulatory effects of phytochemicals in triggering the inactivation of EGFR receptor, MAPK (ERK) and PI3K/Akt/mTOR signaling pathway in carcinogenesis
Paper: Deciphering the cancer chemopreventive potential of phytochemicals: an integrative perspective on molecular targets and signaling networks. Sandeep Kaur, et al. Cancer Cell Int. 2026;26(NA). PMC12990569, F2
Possible Homo sapiens genes, matched automatically to the figure's text: EGFR, MTOR, LRP6, LRP5, APC, CTNNB1

Caption: (A) chemomodulatory effects of phytochemicals in triggering the inactivation of EGFR receptor, MAPK (ERK) and PI3K/Akt/mTOR signaling pathway in carcinogenesis. (B) modulatory effect of phytochemicals in inhibiting/reducing the transcriptional activation of beta-catenin/TCF complex. (C) inhibitory effects of phytochemicals on the VEGF, uPA and MMP pathways involved in stimulating the migration and angiogenesis processes of cancer cells leading to metastasis
